Co2-MtbC-Proteins (cpd26743) in ModelSEED biochemistry

formula C54H80R2CoN14O9, charge 0; SMILES *[NH2+][C@@H](Cc1c[nH]c[n+]1[Co-3]123<-[N]4=C5C(C)=C6[N]1[C@H]([C@H](CC(N)=O)[C@@]6(C)CCC(=O)NC[C@@H](C)O)[C@]1(C)[N+]2=C(C(C)=C2[N]->3=C(C=C4C(C)(C)[C@@H]5CCC(N)=O)[C@@H](CCC(N)=O)[C@]2(C)CC(N)=O)[C@@H](CCC(N)=O)[C@]1(C)CC(N)=O)C(*)=O

Synonyms: a [Co(II) dimethylamine-specific corrinoid protein]

MetaCyc Co2-MtbC-Proteins

Consumed in:
- ATP + Co2-MtbC-Proteins + Donor-H2 <=> ADP + Phosphate + Acceptor + MtbC-Proteins (rxn23246)
- H2O + ATP + Co2-MtbC-Proteins + Reduced-ferredoxins <=> ADP + Phosphate + H+ + MtbC-Proteins + Oxidized-ferredoxins (rxn47371)
- H2O + ATP + RH + Co2-MtbC-Proteins <=> ADP + Phosphate + 2 H+ + Acceptor + MtbC-Proteins (rxn57201)